Caption: Model of HAD2- and PFK9-mediated metabolic regulation. Abbreviations: fru6P, fructose 6-phosphate; FBP, fructose 1,6-bisphosphate; gly3P, glyceraldehyde 3-phosphate; DHAP, dihydroxyacetone phosphate; pyr, pyruvate; PEP, phosphoenolpyruvate; DOXP, deoxyxylulose 5-phosphate, MEcPP, 2-C-methyl-d-erythritol 2,4-cyclodiphosphate; IPP, isopentenyl pyrophosphate. Black circles represent metabolites. Key metabolites (FBP, DOXP, and MEcPP) are shown in purple. The glycolytic metabolites DHAP and PEP are imported into the apicoplast and are converted to gly3P and pyruvate, respectively (, ). HAD2 may act as a negative regulator of PFK9, directly or indirectly, or may inhibit glycolysis downstream of PFK9. Loss of HAD2 results in increased substrate availability to the MEP pathway. In had2 strains, reduction in PFK9 activity may counteract or bypass metabolic perturbations due to loss of HAD2.
Paper: Suppression of Drug Resistance Reveals a Genetic Mechanism of Metabolic Plasticity in Malaria Parasites. Ann M. Guggisberg, et al. mBio. 2018 Nov-Dec;9(6):e01193-18. PMC6234871, F8
Pathway figure: Model of HAD2- and PFK9-mediated metabolic regulation
